# EYA1
Organism: Homo sapiens
Modification: dephosphorylation
Protein name: Protein phosphatase EYA1

Substrates and sites (the sources may list a subunit or partner of the modifying enzyme):
1. H2AX: Tyr143 [DEPOD; PMID 19234442, 19351884]